Organism: Homo sapiens
Source: OmniPath curated transcription factor targets

Targets, with the resources that list them (2):
- DDX25 (DEAD-box helicase 25): KEGG
- CD274 (CD274 molecule): KEGG

Transcription factor: SETD2 (SET domain containing 2, histone lysine methyltransferase)
